7-ketocholesterol
Mus musculus, Comparative Toxicogenomics Database, MeSH C003001

7-ketocholesterol results in decreased expression of mRNA:
- Abcd1, Abcd3, Acox1, Hsd17b4, Ppara (PMID 29065513)

7-ketocholesterol affects the localization of protein:
- Casp1, Cybb, Nlrp3, Pycard (PMID 28633109)

7-ketocholesterol results in increased activity of protein:
- Casp1 (PMID 28633109)
- Pon2 (PMID 12615656)

7-ketocholesterol results in increased expression of protein:
- Il1b (PMID 28633109)
- Map1lc3b (PMID 24445604)

7-ketocholesterol results in increased expression of mRNA:
- Nos2 (PMID 12085989)
- Pon2 (PMID 12615656)

7-ketocholesterol results in increased cleavage of protein:
- Casp3 (PMID 29065513)

Interactions in context:
- alpha-Tocopherol inhibits the reaction [7-ketocholesterol results in decreased expression of ABCD1 mRNA] (PMID 29065513)
- argan oil inhibits the reaction [7-ketocholesterol results in decreased expression of ABCD1 mRNA] (PMID 29065513)
- alpha-Tocopherol inhibits the reaction [7-ketocholesterol results in decreased expression of ABCD3 mRNA] (PMID 29065513)
- argan oil inhibits the reaction [7-ketocholesterol results in decreased expression of ABCD3 mRNA] (PMID 29065513)
- Amitriptyline inhibits the reaction [7-ketocholesterol affects the localization of CASP1 protein] (PMID 28633109)
- Amitriptyline inhibits the reaction [7-ketocholesterol results in increased activity of CASP1 protein] (PMID 28633109)
- methyl-beta-cyclodextrin inhibits the reaction [7-ketocholesterol results in increased activity of CASP1 protein] (PMID 28633109)
- SMPD1 protein affects the reaction [7-ketocholesterol affects the localization of CASP1 protein] (PMID 28633109)
- SMPD1 protein affects the reaction [7-ketocholesterol results in increased activity of CASP1 protein] (PMID 28633109)
- tempol inhibits the reaction [7-ketocholesterol results in increased activity of CASP1 protein] (PMID 28633109)
- Verapamil inhibits the reaction [7-ketocholesterol results in increased activity of CASP1 protein] (PMID 28633109)
- alpha-Tocopherol inhibits the reaction [7-ketocholesterol results in increased cleavage of CASP3 protein] (PMID 29065513)
- argan oil inhibits the reaction [7-ketocholesterol results in increased cleavage of CASP3 protein] (PMID 29065513)
- CD38 gene mutant form promotes the reaction [7-ketocholesterol results in increased expression of MAP1LC3B protein] (PMID 24445604)
- Amitriptyline inhibits the reaction [7-ketocholesterol affects the localization of CYBB protein] (PMID 28633109)
- Amitriptyline inhibits the reaction [7-ketocholesterol analog affects the localization of CYBB protein] (PMID 28633109)
- Amitriptyline inhibits the reaction [7-ketocholesterol results in increased expression of IL1B protein] (PMID 28633109)
- SMPD1 protein affects the reaction [7-ketocholesterol results in increased expression of IL1B protein] (PMID 28633109)
- Amitriptyline inhibits the reaction [7-ketocholesterol affects the localization of NLRP3 protein] (PMID 28633109)
- 7-ketocholesterol inhibits the reaction [PON3 protein results in increased metabolism of Lovastatin] (PMID 12615656)
- alpha-Tocopherol inhibits the reaction [7-ketocholesterol results in decreased expression of PPARA mRNA] (PMID 29065513)
- argan oil inhibits the reaction [7-ketocholesterol results in decreased expression of PPARA mRNA] (PMID 29065513)
- Amitriptyline inhibits the reaction [7-ketocholesterol affects the localization of PYCARD protein] (PMID 28633109)
- SMPD1 protein affects the reaction [7-ketocholesterol affects the localization of PYCARD protein] (PMID 28633109)

Effects on cell and tissue processes:
- 7-ketocholesterol results in increased apoptotic process, in Oligodendroglia, Cell Line, Transformed (PMID 29065513)
- alpha-Tocopherol inhibits the reaction [7-ketocholesterol results in increased apoptotic process], in Oligodendroglia, Cell Line, Transformed (PMID 29065513)
- argan oil inhibits the reaction [7-ketocholesterol results in increased apoptotic process], in Oligodendroglia, Cell Line, Transformed (PMID 29065513)
- 7-ketocholesterol results in increased autophagosome assembly, in Coronary Vessels, Muscle Cells, Cells, Cultured (PMID 24445604)
- MCOLN1 mutant form inhibits the reaction [7-ketocholesterol results in increased autophagosome assembly], in Coronary Vessels, Muscle Cells, Cells, Cultured (PMID 24445604)
- 7-ketocholesterol results in increased autophagosome maturation, in Coronary Vessels, Muscle Cells, Cells, Cultured (PMID 24445604)
- ATG7 mutant form inhibits the reaction [7-ketocholesterol results in increased autophagosome maturation], in Coronary Vessels, Muscle Cells, Cells, Cultured (PMID 24445604)
- CD38 gene mutant form inhibits the reaction [7-ketocholesterol results in increased autophagosome maturation], in Coronary Vessels, Muscle Cells, Cells, Cultured (PMID 24445604)
- MCOLN1 mutant form inhibits the reaction [7-ketocholesterol results in increased autophagosome maturation], in Coronary Vessels, Muscle Cells, Cells, Cultured (PMID 24445604)
- 7-ketocholesterol results in increased cellular metabolic process, in Oligodendroglia, Cell Line, Transformed (PMID 29065513)
- alpha-Tocopherol inhibits the reaction [7-ketocholesterol results in increased cellular metabolic process], in Oligodendroglia, Cell Line, Transformed (PMID 29065513)
- argan oil inhibits the reaction [7-ketocholesterol results in increased cellular metabolic process], in Oligodendroglia, Cell Line, Transformed (PMID 29065513)
- 7-ketocholesterol results in increased microtubule motor activity, in Coronary Vessels, Muscle Cells, Cells, Cultured (PMID 24445604)
- CD38 gene mutant form inhibits the reaction [7-ketocholesterol results in increased microtubule motor activity], in Coronary Vessels, Muscle Cells, Cells, Cultured (PMID 24445604)
- 7-ketocholesterol results in increased NLRP3 inflammasome complex assembly, in Carotid Arteries, Endothelial Cells, Cells, Cultured (PMID 28633109)
- Amitriptyline inhibits the reaction [7-ketocholesterol results in increased NLRP3 inflammasome complex assembly], in Carotid Arteries, Endothelial Cells, Cells, Cultured (PMID 28633109)
- SMPD1 protein affects the reaction [7-ketocholesterol results in increased NLRP3 inflammasome complex assembly], in Carotid Arteries, Endothelial Cells, Cells, Cultured (PMID 28633109)
- 7-ketocholesterol results in decreased plasma membrane organization, in Oligodendroglia, Cell Line, Transformed (PMID 29065513)
- alpha-Tocopherol inhibits the reaction [7-ketocholesterol results in decreased plasma membrane organization], in Oligodendroglia, Cell Line, Transformed (PMID 29065513)
- argan oil inhibits the reaction [7-ketocholesterol results in decreased plasma membrane organization], in Oligodendroglia, Cell Line, Transformed (PMID 29065513)
- 7-ketocholesterol results in increased positive regulation of membrane permeability, in Carotid Arteries, Endothelial Cells, Cells, Cultured (PMID 28633109)
- Amitriptyline inhibits the reaction [7-ketocholesterol results in increased positive regulation of membrane permeability], in Carotid Arteries, Endothelial Cells, Cells, Cultured (PMID 28633109)
- SMPD1 protein affects the reaction [7-ketocholesterol results in increased positive regulation of membrane permeability], in Carotid Arteries, Endothelial Cells, Cells, Cultured (PMID 28633109)
- 7-ketocholesterol results in increased positive regulation of NLRP3 inflammasome complex assembly, in Macrophages, Cells, Cultured (PMID 24475307)
- 7-ketocholesterol results in increased positive regulation of NLRP3 inflammasome complex assembly, in Endothelial Cells, Cell Line, Tumor (PMID 29475132)
- [7-ketocholesterol results in increased positive regulation of NLRP3 inflammasome complex assembly] which results in increased expression of IL1B protein, in Macrophages, Cells, Cultured (PMID 24475307)
- Butyrates inhibits the reaction [7-ketocholesterol results in increased positive regulation of NLRP3 inflammasome complex assembly], in Endothelial Cells, Cell Line, Tumor (PMID 29475132)
- PYCARD gene mutant form affects the reaction [[7-ketocholesterol results in increased positive regulation of NLRP3 inflammasome complex assembly] which results in increased expression of IL1B protein], in Macrophages, Cells, Cultured (PMID 24475307)
- PYCARD gene mutant form inhibits the reaction [7-ketocholesterol results in increased positive regulation of NLRP3 inflammasome complex assembly], in Macrophages, Cells, Cultured (PMID 24475307)
- 7-ketocholesterol results in increased protein lipidation, in Oligodendroglia, Cell Line, Transformed (PMID 29065513)
- alpha-Tocopherol inhibits the reaction [7-ketocholesterol results in increased protein lipidation], in Oligodendroglia, Cell Line, Transformed (PMID 29065513)
- argan oil inhibits the reaction [7-ketocholesterol results in increased protein lipidation], in Oligodendroglia, Cell Line, Transformed (PMID 29065513)
- 7-ketocholesterol results in increased protein localization, in Carotid Arteries, Endothelial Cells, Cells, Cultured (PMID 28633109)
- Amitriptyline inhibits the reaction [7-ketocholesterol results in increased protein localization], in Carotid Arteries, Endothelial Cells, Cells, Cultured (PMID 28633109)
- SMPD1 protein affects the reaction [7-ketocholesterol results in increased protein localization], in Carotid Arteries, Endothelial Cells, Cells, Cultured (PMID 28633109)
- 7-ketocholesterol affects superoxide anion generation, in Oligodendroglia, Cell Line, Transformed (PMID 29065513)
- [7-ketocholesterol affects superoxide anion generation] which results in increased abundance of Superoxides, in Oligodendroglia, Cell Line, Transformed (PMID 29065513)
- alpha-Tocopherol inhibits the reaction [[7-ketocholesterol affects superoxide anion generation] which results in increased abundance of Superoxides], in Oligodendroglia, Cell Line, Transformed (PMID 29065513)
- argan oil inhibits the reaction [[7-ketocholesterol affects superoxide anion generation] which results in increased abundance of Superoxides], in Oligodendroglia, Cell Line, Transformed (PMID 29065513)
